altronate oxidoreductase (Altronate oxidoreductase, uxaB, UniProt P0A6L7)

Organism: Escherichia coli K-12
EC: 1.1.1.58

Function
Involved in oxidation-reduction process. D-altronate + NAD(+) = D-tagaturonate + NADH.

Reactions catalysed
D-tagaturonate + NADH + Hydrogen Ion => NAD + D-Altronate